Organism: Pseudomonas aeruginosa PAO1
Location: Cytoplasmic
General function: regulation of transcription, DNA-templated
Specific function: sequence-specific DNA binding transcription factor activity

Protein: transcriptional regulator GlcC (glcC, PA5356)